Arginine and proline metabolism in Lactiplantibacillus plantarum
Subsystem of Koduru2022 - Lactobacillus plantarum ATCC8014 (BioModels MODEL2210190006), a genome-scale metabolic model of Lactiplantibacillus plantarum. It holds 15 reactions and 11 genes.

1. acetylornithine transaminase (ACOTA), EC 2.6.1.11
   N2-Acetyl-L-ornithine + 2-Oxoglutarate ⇌ N-Acetyl-L-glutamate 5-semialdehyde + L-Glutamate  (cytoplasm)
   Genes: COBRAProtein46

2. N-acetyl-g-glutamyl-phosphate reductase (AGPR), EC 1.2.1.38
   N-Acetyl-L-glutamate 5-semialdehyde + Nicotinamide adenine dinucleotide phosphate + Phosphate ⇌ N-Acetyl-L-glutamyl 5-phosphate + H+ + Nicotinamide adenine dinucleotide phosphate - reduced  (cytoplasm)
   Genes: COBRAProtein73

3. glutamate 5-kinase (GLU5K), EC 2.7.2.11
   ATP + L-Glutamate → ADP + L-Glutamate 5-phosphate  (cytoplasm)
   Genes: COBRAProtein335

4. glutamate-5-semialdehyde dehydrogenase (G5SD), EC 1.2.1.41
   L-Glutamate 5-phosphate + H+ + Nicotinamide adenine dinucleotide phosphate - reduced → L-Glutamate 5-semialdehyde + Nicotinamide adenine dinucleotide phosphate + Phosphate  (cytoplasm)
   Genes: COBRAProtein279

5. L-glutamate 5-semialdehyde dehydratase (spontaneous) (G5SADs)
   L-Glutamate 5-semialdehyde ⇌ 1-Pyrroline-5-carboxylate + H2O + H+  (cytoplasm)

6. 1-pyrroline-5-carboxylate dehydrogenase (P5CD), EC 1.5.1.12
   1-Pyrroline-5-carboxylate + 2 H2O + Nicotinamide adenine dinucleotide → L-Glutamate + H+ + Nicotinamide adenine dinucleotide - reduced  (cytoplasm)

7. ornithine transacetylase (ORNTAC), EC 2.3.1.35
   N2-Acetyl-L-ornithine + L-Glutamate ⇌ N-Acetyl-L-glutamate + L-Ornithine  (cytoplasm)
   Genes: COBRAProtein520

8. 3-keto-L-gulonate 6-phosphate decarboxylase (ACGK), EC 2.7.2.8
   N-Acetyl-L-glutamate + ADP → N-Acetyl-L-glutamyl 5-phosphate + ATP  (cytoplasm)
   Genes: COBRAProtein33

9. ornithine carbamoyltransferase (OCBT), EC 2.1.3.3
   Carbamoyl phosphate + L-Ornithine ⇌ L-Citrulline + H+ + Phosphate  (cytoplasm)
   Genes: COBRAProtein516

10. L ornithine carboxy lyase putrescine forming (ORNDC), EC 4.1.1.17
   H+ + L-Ornithine → CO2 + Putrescine  (cytoplasm)
   Genes: COBRAProtein205

11. N-acetylglutamate synthase (ACGS), EC 2.3.1.1
   Acetyl-CoA + L-Glutamate → N-Acetyl-L-glutamate + Coenzyme A + H+  (cytoplasm)
   Genes: COBRAProtein520

12. pyrroline-5-carboxylate reductase (P5CR), EC 1.5.1.2
   1-Pyrroline-5-carboxylate + 2 H+ + Nicotinamide adenine dinucleotide phosphate - reduced → Nicotinamide adenine dinucleotide phosphate + L-Proline  (cytoplasm)
   Genes: COBRAProtein522

13. L-Proline:NAD+ 5-oxidoreductase (P5CRx), EC 1.5.1.2
   1-Pyrroline-5-carboxylate + 2 H+ + Nicotinamide adenine dinucleotide - reduced → Nicotinamide adenine dinucleotide + L-Proline  (cytoplasm)
   Genes: COBRAProtein522

14. argininosuccinate lyase (ARGSL), EC 4.3.2.1
   N(omega)-(L-Arginino)succinate ⇌ L-Arginine + Fumarate  (cytoplasm)
   Genes: COBRAProtein97

15. carbamoyl phosphate N2 acetyl L ornithine carbamoyltransferase (CPACOCT), EC 2.1.3.9
   N2-Acetyl-L-ornithine + Carbamoyl phosphate → N-acetylcitrulline + Diphosphate  (cytoplasm)
   Genes: COBRAProtein689